EC 1.14.20.16: 4alpha,5beta-5,20-epoxytax-11-ene-4,9-diol 9-dehydrogenase

Other names: T9alpha oxidase
Class: Oxidoreductases (EC 1.-.-.-) > Acting on paired donors, with incorporation or reduction of molecular oxygen. The oxygen incorporated need not be derived from O2 (EC 1.14.-.-) > With 2-oxoglutarate as one donor, and the other dehydrogenated (EC 1.14.20.-)
Reaction catalysed:
- 4alpha,5beta-5,20-epoxytax-11-ene-4,9-diol + 2-oxoglutarate + O2 = 4alpha-hydroxy-5beta-5,20-epoxytax-11-en-9-one + succinate + CO2 + H2O
Rhea reactions: 4alpha,5beta-5,20-epoxytax-11-ene-4,9-diol + 2-oxoglutarate + O2 = 4alpha-hydroxy-5beta-5,20-epoxytax-11-en-9-one + succinate + CO2 + H2O (RHEA:82111)
Comments:
- The enzyme is active in the biosynthetic pathway of paclitaxel (Taxol) in Taxus species (yew).
Cofactors recorded on its proteins: Fe(2+) (1)
Pathways recorded on its proteins:
- Alkaloid biosynthesis; taxol biosynthesis (1)

Swiss-Prot proteins (1 in 1 organisms):
- Taxus chinensis (Chinese yew) (Taxus wallichiana var. chinensis): T9aO (A0AA38GMP9)
